Ortholog: hydroxymethylpyrimidine/phosphomethylpyrimidine kinase
KEGG ortholog K00941
Symbol: thiD
EC: 2.7.1.49, 2.7.4.7

Reactions catalysed:
ATP + 4-Amino-5-hydroxymethyl-2-methylpyrimidine <=> ADP + 4-Amino-2-methyl-5-(phosphooxymethyl)pyrimidine (R03471)
ATP + 4-Amino-2-methyl-5-(phosphooxymethyl)pyrimidine <=> ADP + 4-Amino-5-hydroxymethyl-2-methylpyrimidine diphosphate (R04509)

Pathways:
Thiamine metabolism (map00730)
Metabolic pathways (map01100)
Biosynthesis of cofactors (map01240)

Modules:
Thiamine biosynthesis, prokaryotes, AIR (+ DXP/tyrosine) => TMP/TPP (M00127)
Thiamine biosynthesis, prokaryotes, AIR (+ DXP/glycine) => TMP/TPP (M00895)
Thiamine biosynthesis, archaea, AIR (+ NAD+) => TMP/TPP (M00896)
Thiamine salvage pathway, HMP/HET => TMP (M00899)

Functional classification:
Enzymes > 2. Transferases > 2.7  Transferring phosphorus-containing groups > 2.7.1  Phosphotransferases with an alcohol group as acceptor > 2.7.1.49  hydroxymethylpyrimidine kinase
Enzymes > 2. Transferases > 2.7  Transferring phosphorus-containing groups > 2.7.4  Phosphotransferases with a phosphate group as acceptor > 2.7.4.7  phosphooxymethylpyrimidine kinase

Genes in model organisms:
Escherichia coli K-12 MG1655: thiD
Bacillus subtilis subsp. subtilis 168: yjbV
Mycobacterium tuberculosis H37Rv: thiD
Pseudomonas aeruginosa PAO1: thiD

Cross-references:
COG: COG0351
GO: 0008902 0008972

References:
Mizote T et al. Cloning and characterization of the thiD/J gene of Escherichia coli encoding a thiamin-synthesizing bifunctional enzyme, hydroxymethylpyrimidine kinase/phosphomethylpyrimidine kinase. Microbiology 145 ( Pt 2):495-501 (1999) doi:10.1099/13500872-145-2-495
